# Rhizomelic chondrodysplasia punctata
KEGG disease H00207
Category: Inherited metabolic disorder, Peroxisomal disease

Rhizomelic chondrodysplasia punctata (RCDP) is a lethal autosomal recessive disease associated with impaired peroxisomes characterized by proximal limb shortening, severely disturbed endochondrial bone formation, and mental retardation. RCDP1 is peroxisome biogenesis disorder caused by mutation of peroxisomal biogenesis factor 7(PEX7) genes. RCDP2 and RCDP3 are single peroxisomal enzyme deficiencies caused by mutation of GNPAT and AGPS. Both of them are key enzymes in the biosynthesis of ether phospholipids localized in peroxisomes.

[Genes]
(RCDP1) PEX7 (peroxisomal biogenesis factor 7)
(RCDP2) GNPAT (glyceronephosphate O-acyltransferase)
(RCDP3) AGPS (alkylglycerone phosphate synthase)
(RCDP4) FAR1 (fatty acyl-CoA reductase 1)
(RCDP5) PEX5 (peroxisomal biogenesis factor 5)

[Pathways]
Glycerophospholipid metabolism (hsa00564)
Ether lipid metabolism (hsa00565)
Peroxisome (hsa04146)

[Parent group]
Peroxisome biogenesis disorder

[Subgroups]
Peroxisomal fatty acyl-CoA reductase 1 disorder

[Classification]
Human diseases in ICD-11 classification > 05 Endocrine, nutritional or metabolic diseases > Metabolic disorders > Inborn errors of metabolism > 5C57  Peroxisomal diseases
Human diseases in ICD-11 classification > 20 Developmental anomalies > Multiple developmental anomalies or syndromes > LD24  Syndromes with skeletal anomalies as a major feature

[Cross-references]
ICD-11: 5C57.0 LD24.04
MeSH: D018902
OMIM: 215100 222765 600121 616154 616716

[References]
Steinberg SJ et al. Peroxisome biogenesis disorders. Biochim Biophys Acta 1763:1733-48 (2006) doi:10.1016/j.bbamcr.2006.09.010
Wanders RJ and Waterham HR. Peroxisomal disorders I: biochemistry and genetics of peroxisome biogenesis disorders. Clin Genet 67:107-33 (2005) doi:10.1111/j.1399-0004.2004.00329.x
Powers JM. Normal and defective neuronal membranes: structure and function: neuronal lesions in peroxisomal disorders. J Mol Neurosci 16:285-7; discussion 317-21 (2001) doi:10.1385/JMN:16:2-3:285
Gould SJ and Valle D. Peroxisome biogenesis disorders: genetics and cell biology. Trends Genet 16:340-5 (2000) doi:10.1016/S0168-9525(00)02056-4
de Vet EC et al. Ether lipid biosynthesis: alkyl-dihydroxyacetonephosphate synthase protein deficiency leads to reduced dihydroxyacetonephosphate acyltransferase activities. J Lipid Res 40:1998-2003 (1999)
Purdue PE et al. Rhizomelic chondrodysplasia punctata, a peroxisomal biogenesis disorder caused by defects in Pex7p, a peroxisomal protein import receptor: a minireview. Neurochem Res 24:581-6 (1999) doi:10.1023/A:1023957110171
Baroy T et al. A novel type of rhizomelic chondrodysplasia punctata, RCDP5, is caused by loss of the PEX5 long isoform. Hum Mol Genet 24:5845-54 (2015) doi:10.1093/hmg/ddv305
